Coenzyme F420 biosynthesis in Colwellia psychrerythraea (strain 34H / ATCC BAA-681) (Vibrio psychroerythus)

Class: Cofactor biosynthesis

Member: 3-phospho-D-glycerate guanylyltransferase, gene fbiD (CPS_4046), UniProt Q47WW8, EC 2.7.7.106
  (2R)-3-phosphoglycerate + GTP + H(+) = 3-[(R)-glyceryl]-diphospho-5'-guanosine + diphosphate [RHEA:63440]
  Function: Guanylyltransferase that catalyzes the activation of (2R)-3-phosphoglycerate (3PG) as 3-[(R)-glyceryl]-diphospho-5'-guanosine, via the condensation of 3PG with GTP. It is involved in the biosynthesis of a derivative of the hydride carrier cofactor coenzyme F420, 3PG-F420.
  Evidence for the pathway: by sequence model
